Network of Beta-elemene-target genes
β-elemene inhibits the generation of peritoneum effusion in pancreatic cancer via suppression of the HIF1A-VEGFA pathway based on network pharmacology. Junqiu Zhu, et al. Oncol Rep. 2019 Dec;42(6):2561-2571. PMC6826333, F1

Network of β-elemene-target genes. Red diamond represents β-elemene; blue circles represent target genes of β-elemene.

Candidate Homo sapiens genes, from OCR of the figure and alias matching: THBS1, ACSS2, NOS1, MAOA, GPX7, GAMT, TRAF2, IL10, KCNA3, PDE3A, RIC3, HAO1, ADH6, FYN, COMT, AHCYL2, P2RY11, ALDH1B1, GATM, ADH7, MAG, CLU, SNCA, CNTNAP2, PPARGC1A, PRMT1, ALAS2, CKB, HGF, AHCYL1, ALDH1A3, EDN1, HIF1A, ENTPD6, CAV2, DLG1, KEL, CACNG2, APP, CYP2E1, SPTBN4, OCLN, SRPX2, AGT, PICALM, PINK1, DUOXA2, NLGN4X, ARRB2, LSAMP, MEF2C, SAMTOR, ADH4, NLGN4Y, EDN3, CXCL12, ACSS1, DAB2IP, MSTN, DLG2, ANK3, ENSA, CYGB, CNTN2, CKM, CRHBP, MPP3, STAR, ATP1A2, CFTR, MTA1, DUOX1, SHANK1, CAV1, KCNK4, NPTX1, ALDH1A2, QDPR, RS1, DPP4, MAP2K1, PARK7, CNGA1, CNTNAP1, GNAT2, NUAK2, GJC1, NLGN2, MTMR4, PAH, CARD11, ADA, SLC24A3, MMP3, SHANK2, FEN1, APOE, NRXN3, MYOD1, OLFM1, NFIB, TNNI3K, CRTC1, AHSP, KCND1, RAPSN, NAGLU, CD36, ATXN2, MIP, KCNJ11, ARG1, DNM2, CNGB1, KCNA4, PTPN11, KCNK2, KCND3, ERMN, NCMAP, MED1, EPO, MRI1, DIO3, CARF, RNF207, KLHL41, LEP, GPHN, PRKCE, APOC1, RER1, NCOA2, GPX1, ACY1, ASPA, KCNK3, EIF2AK1, AQP8, ID2, GNAS, GLRA3, PPARG, CACNA1D, DIO2, RABGEF1, CNGA2, DIO1, HCN2, UGT3A2, CNGA3, APIP, GHR, CRLF1, CEP112, SYP, CPOX, KCNK18, KCND2, IL1B, GNRH1, MC3R, KCNB1, CASK, PTH, DLG3, ATOH8, SYT7, SNAPIN, DLG4, NTRK1, MTRR, SNX3, DRD2, CASQ1, UNC119, FOXE1, SORCS3, LDB1, GLRB, KCNC4, SIRT2, DSC2, INHA, SLC17A7, WLS, ARF6, CARTPT, TSEN15, RDH13, RYR2, INHBA, ADH1A, ZP4, DSP, SOX15, SLC18A1, ACHE, NLGN1, LRRK2, HCN1, TSEN2, ADH1C, GNMT, RNASE4, CAT, ZP3, KCNMA1, CANX, CASP1, DAGLB, MC1R, LCT, SLC4A10, KCNE2, YWHAE, HCN4, SOD1, KCNH2, ARF1, MAT2B, ERCC5, ATP1A1, DAGLA, PTEN, FBP1, ICMT, PEMT, SCN2A, MYH14, BGLAP, SLC24A1, PAX7, EPB42, NETO1, HMBS, NRXN2, DSG2, KCNB2, MAGI2, OXTR, KCNA2, KCNIP2, AQP1, STXBP1, HPX, USP2, PKP2, CKMT2, SDF4, MPP1, STX7, ALAD, FECH, CRH, SCN10A, ARX, GJA1, KCNJ10, DGKI, KCNC1, PPARD, ERCC1, OPRL1, CNTNAP4, BMP6, MTR, ALDH2, GLRA1, NPPA, PLCB1, KCNC2, TNR, NMS, DNMT3A, MT3, TH, ADORA1, JUP, MAGI3, CCNE1, ADH1B, CHAT, PRKACA, KLHL17, AUTS2, IGF1, RAPGEF2, GNA13, RASA1, KLF4, GNA12, ERCC2, FADD, PRKAB1, GAD2, RELN, UBQLN2, FGA, AMD1, ACY3, NPY2R, SYT9, OPRM1, CDK2, ERCC3, CD14, JAK2, F2, CHRNB2, C3, TPO, MTHFR, AGER, GUK1, DRD1, PRKAG3, CCND1, CDK4, CIDEA, TET2, TSEN34, TRPM7, REST, PRKAG2, FAS, PALM, LRRC4B, SHANK3, PKM, TRPA1, HRC, KCNAB1, SCN3B, RAB3A, TJP2, BHMT2, DUOX2, HPCA, AHCY, ALDH3B1, MAT1A, IL18, NFASC, UHMK1, HPN, PRKCZ, FBXO32, STX1A, KCNA1, CKMT1B, OXT, KCNC3, KCNQ1, LRRTM1, KCNAB2, MAT2A, PDXK, PKLR
